Automatic matches of the figure's words to Homo sapiens gene names (unchecked): MAP2K6, MAPK14, MAPK3, MAPK8, MAPK11, MAPK13, MAPK12, MAPK1, MAPK9, MAPK10, MAK, MAP4, CASP1, CASP2, CASP8, CASP9, CASP14, CASP12, CASP3, CASP4, CASP5, CASP6, CASP7, CASP10

Caption: Schematic illustrating the role of MAP4 in CVD. Inflammation, hypoxia, ischemia, etc., stimulate the activation of the MKK6/p38 MAPK pathway. The activated p38 MAPK induces MAP4 phosphorylation and, sequentially, the depolymerization of MT. The phosphorylated MAP4 detaches from MT and translocates to mitochondria from cytosol, leading to mitochondrial permeability transition pore (mPTP) opening and cytochrome c (cyt-c) release, which activates caspase pathway and promotes mitochondrial apoptosis. Increased apoptosis together with MT depolymerization causes cardiomyocyte/endothelial cell dysfunction, which is involved in the pathogenesis of CVD.
Paper: MAP4 as a New Candidate in Cardiovascular Disease. Lingfei Li, et al. Front Physiol. 2020;11:1044. PMC7479186, FIGURE 1
Pathway figure: Schematic illustrating the role of MAP4 in CVD
